MNXR166124: chondroitin-glucuronate 5-epimerase

Reaction: chondroitin 4'-sulfate (MNXM1088993) = dermatan 4'-sulfate (MNXM1088997)
Not balanced or not checked.
Compounds:
- chondroitin 4'-sulfate (MNXM1088993; rheaP:9829)
- dermatan 4'-sulfate (MNXM1088997; rheaP:9965)
EC numbers: 5.1.3.19 (chondroitin-glucuronate 5-epimerase)

The same reaction in each source database:
- Rhea 21084: chondroitin 4'-sulfate = dermatan 4'-sulfate
